Pathway figure: Proposed biosynthetic pathway for ascamycin
Paper: Heteroatom–Heteroatom Bond Formation in Natural Product Biosynthesis. Abraham J. Waldman, et al. Chem Rev. ;117(8):5784-5863. PMC5534343, Scheme 63
